Galunisertib Exerts Antifibrotic Effects on TGF-Beta-Induced Fibroproliferative Dermal Fibroblasts
Galunisertib Exerts Antifibrotic Effects on TGF-β-Induced Fibroproliferative Dermal Fibroblasts. Joshua M. Peterson, et al. Int J Mol Sci. 2022 Jun;23(12):6689. PMC9223605, F1

Molecular pathway depicting TGF-β-induced cutaneous fibrosis. The small-molecule inhibitor galunisertib prevents the phosphorylation of the intracellular domain on the TGF-βR-1/ALK5 serine-threonine kinase, thereby preventing downstream Smad2/3 signaling and nuclear translocation, resulting in the attenuation of fibrotic phenotypes.

Possible Homo sapiens genes, matched automatically to the figure's text: TGFB1, TGFB2, TGFB3, TGFBR1, SMAD1, SMAD4, SMAD5, SMAD6, SMAD7, SMAD9, SMAD2, SMAD3, COL6A1, COL6A2, COL6A3, COL6A5, COL6A6, COL7A1, COL8A1, COL8A2, COL9A1, COL9A2, COL9A3, COL10A1, COL11A1, COL11A2, COL12A1, COL13A1, COL14A1, COL15A1, COL16A1, COL17A1, COL18A1, COL19A1, COL20A1, COL21A1, COL22A1, COL23A1, COL24A1, COL25A1, COL26A1, COL27A1, COL28A1, COL1A1, COL1A2, COL4A1, COL4A2, COL4A3, COL4A4, COL4A5, COL4A6, COL5A1, COL5A2, COL5A3, MMP1, MMP2, MMP3, MMP7, MMP8, MMP9, MMP10, MMP11, MMP12, MMP13, MMP14, MMP15, MMP16, MMP17, MMP19, MMP20, MMP21, MMP23B, MMP24, MMP25, MMP26, MMP27, MMP28
